Relations of Homo sapiens CBX1P1 in Comparative Toxicogenomics Database, through Pathway Commons

CBX1P1 is affected by aristolochic acid A [PMID 33212167].